MYBPC3 (myosin binding protein C3)
Homo sapiens, PhosphoSitePlus regulatory sites

Protein type: Myosin-binding
UniProt: Q14896

Modified sites with a known effect (3):
- S275 phosphorylation: LSAFRRTsLAGGGRR | process: cytoskeletal reorganization | note: regulation of cardiac myofilament function | PMID 20018870
- S284 phosphorylation: AGGGRRIsDSHEDTG | function: protein stabilization; intracellular localization | process: cytoskeletal reorganization | PMID 20018870; 22281395
- S304 phosphorylation: SLLKKRDsFRTPRDS | process: cytoskeletal reorganization | note: regulation of cardiac myofilament function | PMID 20018870
